Relations of Homo sapiens RPL11P1 in Comparative Toxicogenomics Database, through Pathway Commons

RPL11P1 is affected by acrylamide [PMID 32763439].